Signaling Pathway Inhibitors, miRNA, and Nanocarrier-Based Pharmacotherapeutics for the Treatment of Lung Cancer: A Review
Signaling Pathway Inhibitors, miRNA, and Nanocarrier-Based Pharmacotherapeutics for the Treatment of Lung Cancer: A Review. Shadab Md, et al. Pharmaceutics. 2021 Dec;13(12):2120. PMC8708027, F6

Role of various miRNA in lung cancer.

Candidate Homo sapiens genes, from OCR of the figure and alias matching: BAK1, EGFR, SEA, SIRT1, CDK4, CDK6, MCL1, SOX4, E2F2, ITGB3
